CFB: innate immunity interactions
Curated in InnateDB. Organism: Homo sapiens.

- Cleavage reaction involving C3 and CFB (cleavage; CFB as enzyme, C3 as enzyme target). protease assay, PMID 17921140
- Complex of 103 interactors (physical association). anti bait coimmunoprecipitation, peripheral blood, PMID 22278372